EGFR signaling and targeted therapies
Current Therapeutic Advances Targeting EGFR and EGFRvIII in Glioblastoma. Emily Padfield, et al. Front Oncol. 2015;5:5. PMC4310282, Figure 1

EGFR signaling and targeted therapies. There are three key signaling pathways in GBM. The RTK/RAS/PI(3)K pathway is involved in cell growth, apoptosis resistance, invasion, and migration (pictured above with targeted therapies). The other critically important pathways that regulate cell proliferation and survival are p53 and RB signaling () [adapted from Ref. ()].
